PDCD10 (Homo sapiens): relations recorded in Comparative Toxicogenomics Database
Gene-to-gene relations here were derived automatically, often by joining two papers through a shared chemical. They need not mean that one gene acts on the other.

PDCD10 controls expression of HES1 [PMID 31778666]; NOTCH1 [PMID 31778666].
PDCD10 has its expression controlled by IL10 [PMID 16173061]; MIR107 [PMID 31778666].
PDCD10 has its state changed by AQP7 [PMID 11972053, 32406909]; AQP9 [PMID 11972053, 19341753, 32406909]; AS3MT [PMID 28537708, 32406909]; CTSL [PMID 23968587, 32406909]; GSTO1 [PMID 16930657, 32406909]; PNP [PMID 12928150, 19248796, 32406909]; SLCO1B1 [PMID 16479312, 32406909].
PDCD10 is affected by (-)-epigallocatechin 3-gallate [PMID 22079256]; 2-methylcholine [PMID 21179406]; Arsenic [PMID 25304211]; Resveratrol [PMID 23557933]; acetylsalicylic acid [PMID 15928584]; aflatoxin B1 [PMID 27153756]; amiodarone [PMID 19774075]; aristolochic acid A [PMID 33212167]; arsenite(3-) [PMID 32406909]; benzo[a]pyrene diol epoxide I [PMID 19150397]; bis(2-chloroethyl) sulfide; bisphenol A [PMID 37567409]; caffeic acid [PMID 19442820]; cyclosporin A [PMID 25562108]; dicrotophos [PMID 28302478]; ivermectin [PMID 32959892]; ochratoxin A [PMID 30428381]; oxidopamine [PMID 31778666]; perfluorooctane-1-sulfonic acid [PMID 27153767]; perfluorooctanoic acid [PMID 26879310]; potassium chromate [PMID 22079256]; sodium arsenite [PMID 17879257]; sunitinib [PMID 31533062]; thapsigargin; valproic acid [PMID 25979313].
PDCD10 is in a complex with G3BP1; MIR107.